Pathway figure: Substrates involved in caffeine biosynthesis pathways and its other related pathways catalysed by enzymes that were encoded by genes carrying the TAVs identified from this study
Paper: Use of a draft genome of coffee (Coffea arabica) to identify SNPs associated with caffeine content. Hue T.M. Tran, et al. Plant Biotechnol J. 2018 Oct;16(10):1756-1766. PMC6131422, F1
Automatic matches of the figure's words to Homo sapiens gene names (unchecked): TH, AN, AIR, GIP

Caption: Substrates involved in caffeine biosynthesis pathways and its other related pathways catalysed by enzymes that were encoded by genes carrying the TAVs identified from this study. (a) The SAM (S‐adenosyl‐Lmethionine) cycle (the activated methyl cycle) in plants (adapted from Ashihara and Suzuki, ); (b) the biosynthetic pathways of caffeine from xanthosine (adapted from Ashihara et al., ); (c) the ‘provider pathways’ for xanthosine synthesis in purine alkaloid forming plants (adapted from Ashihara and Suzuki, ); (d) de novo biosynthetic pathway of IMP in plants (adapted from Ashihara and Suzuki, ); circles: location of substrates/precursors, which were formed in the KEGG pathways catalysed by enzymes encoded by genes carrying the TAVs identified from this study. Circles of the same colour indicated the alternative locations of the same substrate.
